N-(long-chain-acyl)ethanolamine deacylase
EC 3.5.1.60
Class: Hydrolases > Acting on carbon-nitrogen bonds, other than peptide bonds > In linear amides
Systematic name: N-(long-chain-acyl)ethanolamine amidohydrolase
Also called: NAAA (gene name); N-acylethanolamine amidohydrolase; acylethanolamine amidase

Reaction
  N-(long-chain-acyl)ethanolamine + H2O = a long-chain carboxylate + ethanolamine

Reactions in KEGG
  N-(Long-chain-acyl)ethanolamine + H2O <=> Long-chain carboxylate + Ethanolamine (R02041)

Substrates
  N-(long-chain-acyl)ethanolamine; H2O

Products
  long-chain carboxylate; ethanolamine

Comment
  This lysosomal enzyme acts best on palmitoyl ethanolamide, with lower activity on other N-(long-chain-acyl)ethanolamines. It is only active at acidic pH. Unlike EC 3.5.1.99, fatty acid amide hydrolase, it does not act on primary amides such as oleamide, and has only a marginal activity with anandamide. The enzyme is translated as an inactive proenzyme, followed by autocatalytic cleavage into two subunits that reassociate to form an active heterodimeric complex.

Orthologs
  N-(long-chain-acyl)ethanolamine deacylase (NAAA, K13720): human NAAA

History
  EC 3.5.1.60 created 1989, modified 2019

References
  Ueda N et al. Purification and characterization of an acid amidase selective for N-palmitoylethanolamine, a putative endogenous anti-inflammatory substance. J Biol Chem 276:35552-7 (2001) PMID:11463796
  Ueda N et al. An acid amidase hydrolyzing anandamide as an endogenous ligand for cannabinoid receptors. FEBS Lett 454:267-70 (1999) PMID:10431820
  West JM et al. Mass spectrometric characterization of human N-acylethanolamine-hydrolyzing acid  amidase. J Proteome Res 11:972-81 (2012) PMID:22040171
  Zhao LY et al. Proteolytic activation and glycosylation of N-acylethanolamine-hydrolyzing acid amidase, a lysosomal enzyme involved in the endocannabinoid metabolism. Biochim Biophys Acta 1771:1397-405 (2007) PMID:17980170
